# AATF (apoptosis antagonizing transcription factor)

Organism: Homo sapiens
Source: TRRUST v2
Content: regulatory links found by sentence-based text mining and checked by hand

Activated targets (1):
- MYC (MYC proto-oncogene, bHLH transcription factor): PMID 20549547

Repressed targets (1):
- BAX (BCL2 associated X, apoptosis regulator): PMID 22909821

Targets, direction not stated (3):
- CDKN1A (cyclin dependent kinase inhibitor 1A): PMID 17157788
- KLK3 (kallikrein related peptidase 3): PMID 23146908
- TP53 (tumor protein p53): PMID 17157788
